Organism: Homo sapiens

Complexes listed under this subunit:
- [this subunit] x2 [PDB; PDB:6e28, PDB:6n2m, PDB:9avn, PDB:6n2p, PDB:9avm, PDB:6e27]

Subunit: CARD9